Auts2 (MGI:MGI:1919847)
GO-CAM causal activity model. Organism: Mus musculus.

Annotated activities:
- Auts2 has chromatin binding [GO_REF:0000008]
- Auts2 acts causally upstream of or within innate vocalization behavior [PMID 25519132]
- Auts2 acts causally upstream of or within obsolete positive regulation of histone H3-K4 methylation [GO_REF:0000008]
- Auts2 acts causally upstream of or within righting reflex [PMID 25519132]
- Auts2 acts causally upstream of or within obsolete positive regulation of histone H4-K16 acetylation [GO_REF:0000008]
- Auts2 acts causally upstream of or within positive regulation of transcription by RNA polymerase II [GO_REF:0000008]
- Auts2 has protein binding; input Rnf2; occurs in brain venous system [PMID 25519132]
Other statements:
- Auts2 (located in nucleus (part of brain venous system)) [PMID 25519132]